Relations of Homo sapiens ACP1 in HumanCyc, through Pathway Commons
Pathway Commons derived these pairs by rule from the database's reactions. Any PMIDs belong to those reactions, and may not test the pair.

ACP1 catalyses a step that precedes the step catalysed by SELENOO [PMID 30270044]; SULT1C3; SULT1E1; TPST1 [PMID 9501187]; TPST2.
ACP1 controls consumption of phosphate monoester.
ACP1 controls production of alcohol.